Olfr350 (MGI:MGI:3030184)
GO-CAM causal activity model. Organism: Mus musculus.

Annotated activities:
- Or1j4 acts causally upstream of or within G protein-coupled receptor signaling pathway [PMID 14611657]
- Or1j4 acts causally upstream of or within sensory perception of smell [PMID 14611657]
- Or1j4 has olfactory receptor activity [PMID 14611657]
Other statements:
- Or1j4 (located in membrane) [PMID 14611657]